Reaction: UDP + (20S)-ginsenoside Rh2 + H(+) = UDP-alpha-D-glucose + (20S)-protopanaxadiol
Mass and charge balanced.
Compounds:
- UDP (MNXM1102128; chebi:58223), C9H11N2O12P2, charge -3, SMILES O=C1C=CN([C@@H]2O[C@H](COP(=O)([O-])OP(=O)([O-])[O-])[C@@H](O)[C@H]2O)C(=O)N1
- (20S)-ginsenoside Rh2 (MNXM18064; chebi:77147), C36H62O8, charge 0, SMILES CC(C)=CCC[C@](C)(O)[C@H]1CC[C@]2(C)[C@@H]1[C@H](O)C[C@@H]1[C@@]3(C)CC[C@H](O[C@@H]4O[C@H](CO)[C@@H](O)[C@H](O)[C@H]4O)C(C)(C)[C@@H]3CC[C@]12C
- H(+) (MNXM1; mnx:PROTON), H, charge 1, SMILES [H+]
- UDP-alpha-D-glucose (MNXM1364019; chebi:58885), C15H22N2O17P2, charge -2, SMILES O=C1C=CN([C@@H]2O[C@H](COP(=O)([O-])OP(=O)([O-])O[C@H]3O[C@H](CO)[C@@H](O)[C@H](O)[C@H]3O)[C@@H](O)[C@H]2O)C(=O)N1
- (20S)-protopanaxadiol (MNXM727267; chebi:75950), C30H52O3, charge 0, SMILES CC(C)=CCC[C@](C)(O)[C@H]1CC[C@]2(C)[C@@H]1[C@H](O)C[C@@H]1[C@@]3(C)CC[C@H](O)C(C)(C)[C@@H]3CC[C@]12C

The same reaction in each source database:
- KEGG: UDP-glucose + Protopanaxadiol <=> UDP + (20S)-Ginsenoside Rh2
- MetaCyc: UDP-alpha-D-glucose + (20S)-protopanaxadiol => (20S)-ginsenoside Rh2 + UDP + H+
- Rhea: (20S)-protopanaxadiol + UDP-alpha-D-glucose = (20S)-ginsenoside Rh2 + UDP + H(+)
- ModelSEED: UDP-glucose + Protopanaxadiol = UDP + ginsenoside Rh2

Names: UDP-alpha-D-glucose:protopanaxadiol-type ginsenoside 3-O-glucosyltransferase (configuration-retaining); protopanaxadiol-type ginsenoside 3-O-glucosyltransferase
EC numbers: 2.4.1.364 (protopanaxadiol-type ginsenoside 3-O-glucosyltransferase); 2.4.1.dt
Source identifiers: KEGG R12383, MetaCyc RXN-19698, Rhea 57996, ModelSEED rxn42926
MetaNetX MNXR171020
